Organism: Mycoplasma genitalium G37
Source: MgenCyc 16.0

Pathway name: salvage pathways of pyrimidine ribonucleotides

Identifier: PWY0_163
Pathway class: Pathway
